G protein subunits beta
Organism: Homo sapiens
Source: HGNC, mainclass

Members (5):
- GNB1, GNB2, GNB3, GNB4, GNB5